EC 3.2.1.8: endo-1,4-beta-xylanase (BRENDA) (part 19 of 24)
Reaction: (Xylbeta(1-4))n + H2O = (Xylbeta(1-4))n-m + (Xylbeta(1-4))m

Fawzi, E.M. Highly thermostable xylanase purified from Rhizomucor miehei NRL 3169 (2011), Acta Biol. Hung., 62, 85-94 .
Organisms: Rhizomucor miehei, Rhizomucor miehei NRL 3169
Substrates and products: birchwood xylan + H2O -> ? [Rhizomucor miehei, Rhizomucor miehei NRL 3169]; no substrates: carboxymethyl cellulose, cellulose, cellobiose [Rhizomucor miehei, Rhizomucor miehei NRL 3169]; oat spelt xylan + H2O -> ? [Rhizomucor miehei, Rhizomucor miehei NRL 3169]
Metals and ions: Ca2+ (5 mM, 126% of initial activity) [Rhizomucor miehei]; Cu2+ (5 mM, 116% of initial activity) [Rhizomucor miehei]; K+ (5 mM, 145% of initial activity) [Rhizomucor miehei]; Na+ (5 mM, 112% of initial activity) [Rhizomucor miehei]
Inhibitors (-): Ag2+ (5 mM, 20% residual activtiy) [Rhizomucor miehei]; dithiothreitol (5 mM, 70% residual activtiy) [Rhizomucor miehei]; Hg2+ (5 mM, 10% residual activtiy) [Rhizomucor miehei]; Zn2+ (5 mM, 52% residual activtiy) [Rhizomucor miehei]
kcat/KM: for birchwood xylan (Km value 0.055 mg/ml, pH 5.0, 50°C) [Rhizomucor miehei]
Specific activity: 1849 µmol/min/mg (pH 5.0, 50°C) [Rhizomucor miehei]
Localisation: extracellular [Rhizomucor miehei]
Subunits: x * 27000, SDS-PAGE [Rhizomucor miehei]
pH range: 5-6.5 [Rhizomucor miehei]
Temperature optimum: 75 °C [Rhizomucor miehei]
Thermal stability: 90 °C (half-life 30 min) [Rhizomucor miehei]

Maijala, P.; Kango, N.; Szijarto, N.; Viikari, L. Characterization of hemicellulases from thermophilic fungi (2012), Antonie van Leeuwenhoek, 101, 905-917 .
Organisms: Malbranchea cinnamomea, Malbranchea cinnamomea MTCC 9294, Thermothelomyces fergusii, Thermothelomyces fergusii MTCC 9293
Function: physiological function (strain grows well on locust bean galactomannan, Solka floc, wheat bran and pectin and at 45°C) [Malbranchea cinnamomea, Thermothelomyces fergusii]
Localisation: extracellular [Malbranchea cinnamomea, Thermothelomyces fergusii]
Temperature optimum: 70 °C [Malbranchea cinnamomea, Thermothelomyces fergusii]
Thermal stability: 65 °C (1 h, 61% residual activity) [Thermothelomyces fergusii]; 65 °C (1 h, 43% residual activity) [Malbranchea cinnamomea]

Maalej, I.; Belhaj, I.; Masmoudi, N.F.; Belghith, H. Highly thermostable xylanase of the thermophilic fungus Talaromyces thermophilus purification and characterization (2009), Appl. Biochem. Biotechnol., 158, 200-212 .
Organisms: Thermomyces dupontii
Substrates and products: birchwood xylan + H2O -> ?; oat spelt xylan + H2O -> ?
Metals and ions: Ag+ (10 mM, 125% of initial activity); Co2+ (10 mM, 112% of initial activity); Cu2+ (10 mM, 105% of initial activity)
Inhibitors (-): Ba2+ (10 mM, 65% residual activity); dithiothreitol (10 mM, 85% residual activity); Hg2+ (10 mM, 65% residual activity); Mn2+ (10 mM, 65% residual activity)
KM: for birchwood xylan (Km value 22.5 mg/ml, pH 7.0, 50°C)
Specific activity: 160 µmol/min/mg (pH 7.0, 50°C)
Function: physiological function (highest titer of xylanase (5.5 IU/ml) is obtained b y growth on oat spelt xylan)
Localisation: extracellular
Subunits: monomer (1 * 25000, SDS-PAGE)
Molecular weight: 25000 Da (gel filtration)
pH optimum: 7.5
pH range: 5 (80% of maximum activity); 9 (85% of maximum activity); 10 (60% of maximum activity)
Temperature optimum: 75 °C
Thermal stability: 50 °C (stable for 7 days); 100 °C (half-life 60 min)

Ben Romdhane, I.B.; Achouri, I.M.; Belghith, H. Improvement of highly thermostable xylanases production by Talaromyces thermophilus for the agro-industrials residue hydrolysis (2010), Appl. Biochem. Biotechnol., 162, 1635-1646 .
Organisms: Thermomyces dupontii
Substrates and products: xylan + H2O -> xylooligosaccharides + ?
Function: physiological function (growth on oat spelt xylan is the most effective for xylanase production followed by beech wood or birch wood xylan)
pH optimum: 7
Temperature optimum: 75 °C
pH stability: 7-8 (50°C, stable for 7 days)
Thermal stability: 50 °C (pH 7-8, stable for 7 days); 80 °C (half-life 4 h); 90 °C (half-life 2 h); 100 °C (half-life 1 h)

Kvesitadze, E.; Lomitashvili, T.; Khutsishvili, M.; Lamed, R.; Bayer, E. Isolation and properties of a thermostable endoglucanase from a thermophilic mutant strain of Thielavia terrestris (1995), Appl. Biochem. Biotechnol., 50, 137-143 .
Organisms: Thermothielavioides terrestris
Substrates and products: larch xylan + H2O -> ?; enzyme exhibits both endoglucanase and xylanase activites, reactions of EC 3.2.1.4 and 3.2.1.8, respectively
Specific activity: 2500 µmol/min/mg (pH not specified in the publication, temperature not specified in the publication)
Subunits: x * 69000, SDS-PAGE
pI: 6.4 (isoelectric focusing)
Thermal stability: 65 °C (6 h, 80% residual activity)

Damaso, M.C.; Almeida, M.S.; Kurtenbach, E.; Martins, O.B.; Pereira, N.; Andrade, C.M.; Albano, R.M. Optimized expression of a thermostable xylanase from Thermomyces lanuginosus in Pichia pastoris (2003), Appl. Environ. Microbiol., 69, 6064-6072 .
Organisms: Thermomyces lanuginosus
Protein: XYNA (O43097)
Localisation: extracellular
Subunits: x * 21900 or x * 22100 or x * 22300, mass spectrometry of recombinant protein with variability in the amino terminus, x * 26900, SDS-PAGE
Temperature optimum: 75 °C
Thermal stability: 50 °C (stable for at least 4 h); 70 °C (80 min, 60% residual activity); 80 °C (40 min, 60% residual activity)
Cloning: expression in Pichia pastoris
Application: synthesis (optimization of recombinant enzyme production in 1-liter flasks. Initial cell density is the most important parameter. Under optimized conditions, 1498 mg xylanase per liter can be achieved)
Names used: XynA

Khandke, K.M.; Vithayathil, P.J.; Murthy, S.K. Purification of xylanase, beta-glucosidase, endocellulase, and exocellulase from a thermophilic fungus, Thermoascus aurantiacus (1989), Arch. Biochem. Biophys., 274, 491-500 .
Organisms: Thermoascus aurantiacus
Substrates and products: carboxymethyl cellulose + H2O -> ?
Specific activity: 20.6 µmol/min/mg (pH 5.0, 50°C)
Post-translational modification: glycoprotein (1.7% carbohydrate content)
Subunits: x * 58000, SDS-PAGE
Temperature optimum: 76 °C
Thermal stability: 70 °C (stable for 8 h); 80 °C (half-life 32 min)

Gruber, K.; Klintschar, G.; Hayn, M.; Schlacher, A.; Steiner, W.; Kratky, C. Thermophilic xylanase from Thermomyces lanuginosus high-resolution X-ray structure and modeling studies (1998), Biochemistry, 37, 13475-13485 .
Organisms: Thermomyces lanuginosus
Protein: XYNA (O43097)
Localisation: extracellular
Crystal structure: to 1.55 A resolution. The central three sugar rings of the substrate are tightly bound, whereas the peripheral ones can assume different orientations and conformations. The thermostability is due to the presence of an extra disulfide bridge, as well as to an increase in the density of charged residues throughout the protein

Kumar, A.; Gaind, S.; Nain, L. Evaluation of thermophilic fungal consortium for paddy straw composting (2008), Biodegradation, 19, 395-402 .
Organisms: Aspergillus nidulans, Humicola sp., Mycothermus thermophilus
Application: degradation (a fungal consortium of Aspergillus nidulans, Mycothermus thermophilus, and Humicola sp. composts a mixture (1:1) of silica rich paddy straw and lignin rich soybean trash during summer period in North India, results in a product with C:N ratio 9.5:1, available phosphorus 0.042% and fungal biomass 6.512 mg of N-acetyl glucosamine/100 mg of compost. A C:N ratio of 10.2:1 and highest humus content of 3.3% is achieved with 1:1 mixture of paddy straw and soybean trash. The consortium shows high cellobiase, carboxymethyl cellulase, xylanase, and FPase activities) [Aspergillus nidulans, Mycothermus thermophilus, Humicola sp.]

Jain, K.K.; Bhanja Dey, T.; Kumar, S.; Kuhad, R.C. Production of thermostable hydrolases (cellulases and xylanase) from Thermoascus aurantiacus RCKK a potential fungus (2015), Bioprocess Biosyst. Eng., 38, 787-796 .
Organisms: Thermoascus aurantiacus, Thermoascus aurantiacus RCKK
Expression: production of cellulolytic enzymes is supported maximally on wheat bran fed with 20 % inoculum, at initial pH 5, temperature 45°C and moisture ratio 1:3. The supplementation of wheat bran with yeast extract, Tween-80 and glycine further improves enzyme titres [Thermoascus aurantiacus]
Thermal stability: 70 °C (stable up to 6 h) [Thermoascus aurantiacus]
Application: degradation (crude thermostable cellulases and xylanase hydrolyze phosphoric acid-swollen wheat straw, avicel and untreated xylan up to 74, 71 and 90 %, respectively) [Thermoascus aurantiacus]

Wang, Y.; Fu, Z.; Huang, H.; Zhang, H.; Yao, B.; Xiong, H.; Turunen, O. Improved thermal performance of Thermomyces lanuginosus GH11 xylanase by engineering of an N-terminal disulfide bridge (2012), Biores. Technol., 112, 275-279 .
Organisms: Thermomyces lanuginosus, Thermomyces lanuginosus DSM 10635
Protein: XYNA (O43097) [Thermomyces lanuginosus, Thermomyces lanuginosus DSM 10635]
Substrates and products: oat xylan + H2O -> (not stated) [Thermomyces lanuginosus, Thermomyces lanuginosus DSM 10635]
Localisation: extracellular [Thermomyces lanuginosus]
Variants: Q1C/Q24C introduction of disulfide bridge, leading to increase in temperature optimum at pH 6.5 by about 10 degrees to 75°C, increased resistance to thermal inactivation and increased melting temperature. At pH 8 and 70°C, the disulfide bridge increases the enzyme half-life 20fold in the presence of substrate [Thermomyces lanuginosus]
Temperature optimum: 65 wild-type [Thermomyces lanuginosus]; 75 mutant Q1C/Q24C [Thermomyces lanuginosus]
Names used: XynA [Thermomyces lanuginosus]
Temperature Stability [°C]: 66 melting temperature, wild-type [Thermomyces lanuginosus]; 70 wild-type at pH 8.0, half-life 11 min in presence of substrate, 33 min in absence of substrate, respectively. Mutant Q1C/Q24C at pH 8.0, half-life 229 min in presence of substrate, 315 min in absence of substrate, respectively. Mutant Q1C/Q24C at pH 9.0, half-life 112 min in presence of substrate, 169 min in absence of substrate, respectively [Thermomyces lanuginosus]; 74 melting temperature, mutant Q1C/Q24C [Thermomyces lanuginosus]

Kumar, V.; Chhabra, D.; Shukla, P. Xylanase production from Thermomyces lanuginosus VAPS-24 using low cost agro-industrial residues via hybrid optimization tools and its potential use for saccharification (2017), Biores. Technol., 243, 1009-1019 .
Organisms: Thermomyces lanuginosus, Thermomyces lanuginosus VAPS-24
Substrates and products: birchwood xylan + H2O -> ? [Thermomyces lanuginosus, Thermomyces lanuginosus VAPS-24]
Function: metabolism (optimization of xylanase production using agro-industrial substrates up to 132 U/ml. Pretreated rice straw yields 126.9 mg/g maximum fermentable sugars) [Thermomyces lanuginosus]
Application: degradation (optimization of xylanase production using agro-industrial substrates. Pretreated rice straw yields 126.9 mg/g maximum fermentable sugars) [Thermomyces lanuginosus]

Lin, J.; Ndlovu, L.M.; Singh, S.; Pillay, B. Purification and biochemical characteristics of beta-D-xylanase from a thermophilic fungus, Thermomyces lanuginosus-SSBP (1999), Biotechnol. Appl. Biochem., 30, 73-79 .
Organisms: Thermomyces lanuginosus, Thermomyces lanuginosus SSBP
Substrates and products: birchwood xylan + H2O -> xylobiose + ? [Thermomyces lanuginosus, Thermomyces lanuginosus SSBP]; enzyme displays no other enzyme activity such as cellulase, beta-glucosidase, beta-mannosidase, alpha-arabinofuranosidase, or beta-xylosidase [Thermomyces lanuginosus, Thermomyces lanuginosus SSBP]; oatspelt xylan + H2O -> xylobiose + ? [Thermomyces lanuginosus, Thermomyces lanuginosus SSBP]
Inhibitors (-): Hg2+ (6 mM, complete inhibition. Addition of 40 mM EDTA does not recover any lost activity) [Thermomyces lanuginosus]; N-bromosuccinamide (oxidation of one or two tryptophan residues by N-bromosuccinamide per enzyme molecule is sufficient to inhibit the enzyme activity completely) [Thermomyces lanuginosus]; Pb2+ (8 mM, 74% residual activity. Addition of 40 mM EDTA does not recover any lost activity) [Thermomyces lanuginosus]
KM: for birchwood xylan (Km value 3.26 mg/ml, pH 6.5, 50°C) [Thermomyces lanuginosus]
Specific activity: 3500 µmol/min/mg (pH 6.5, 50°C) [Thermomyces lanuginosus]
Localisation: extracellular [Thermomyces lanuginosus]
Subunits: x * 23600, SDS-PAGE [Thermomyces lanuginosus]
pH optimum: 6.5 [Thermomyces lanuginosus]
Temperature optimum: 70-75 °C [Thermomyces lanuginosus]
pI: 3.8 (isoelectric focusing) [Thermomyces lanuginosus]
pH stability: 5-12 [Thermomyces lanuginosus]
Thermal stability: 60 °C (3 h, no loss of activity) [Thermomyces lanuginosus]

Haarhoff, J.; Moes, C.; Cerff, C.; Van Wyk, W.; Gerischer, G.; Janse, B. Characterization and biobleaching effect of hemicellulases produced by thermophilic fungi (1999), Biotechnol. Lett., 21, 415-420 .
Organisms: Thermomyces lanuginosus
Substrates and products: birchwood xylan + H2O -> ?
pH optimum: 6-6.5
Temperature optimum: 70 °C
Temperature range: 80 °C (rapid loss of activity above)
Application: degradation (treatment of Eucalyptus kraft pulp with culture supernatant at 10 IU per gram pulp to enhance bleaching of kraft pulp results in a 10.5% reduction in Kappa number (indicating the amount of chemicals needed for bleaching pulps) and has a positive effect on the brightness of the resulting handsheets)

Triches Damaso, M.; Carvalho Andrade, C.; Pereira Jr., N. Production and properties of the cellulase-free xylanase from Thermomyces lanuginosus IOC-4145 (2002), Braz. J. Microbiol., 33, 333-338 .
Organisms: Thermomyces lanuginosus, Thermomyces lanuginosus IOC-4145
Substrates and products: beechwood xylan + H2O -> ? (77% of the activtiy with oat spelt xylan) [Thermomyces lanuginosus, Thermomyces lanuginosus IOC-4145]; birchwood xylan + H2O -> ? (84% of the activtiy with oat spelt xylan) [Thermomyces lanuginosus, Thermomyces lanuginosus IOC-4145]; carboxymethyl cellulose + H2O -> ? [Thermomyces lanuginosus, Thermomyces lanuginosus IOC-4145]; oat spelt xylan + H2O -> ? [Thermomyces lanuginosus, Thermomyces lanuginosus IOC-4145]
Metals and ions: K+ (5 mM, 113% of initial activity) [Thermomyces lanuginosus]; Na+ (5 mM, 110% of initial activity) [Thermomyces lanuginosus]
Activators (+): 2-mercaptoethanol (5 mM, 140% of initial activity) [Thermomyces lanuginosus]; dithiothreitol (5 mM, 113% of initial activity) [Thermomyces lanuginosus]
Inhibitors (-): Ba2+ (5 mM, 88% residual activity) [Thermomyces lanuginosus]; Fe3+ (5 mM, 78% residual activity) [Thermomyces lanuginosus]; Mg2+ (5 mM, 74% residual activity) [Thermomyces lanuginosus]
Function: physiological function (maximum peaks of xylanase production and specific activity occurr after 96 hours of cultivation in liquid medium using 3% (w/v) corncob as substrate) [Thermomyces lanuginosus]
Localisation: extracellular [Thermomyces lanuginosus]
pH optimum: 6 (assay at) [Thermomyces lanuginosus]
Temperature range: 75 °C (assay at) [Thermomyces lanuginosus]
Thermal stability: 50 °C (24 h, 50% residual activity) [Thermomyces lanuginosus]; 60 °C (4 h, 50% residual activity) [Thermomyces lanuginosus]
Storage: -20°C, crude culture, 30 days, 15-20% loss of activity, maintaining stable thereafter for 5 months [Thermomyces lanuginosus]

Moretti, M.M.; Bocchini-Martins, D.A.; Silva, R.D.; Rodrigues, A.; Sette, L.D.; Gomes, E. Selection of thermophilic and thermotolerant fungi for the production of cellulases and xylanases under solid-state fermentation (2012), Braz. J. Microbiol., 43, 1062-1071 .
Organisms: Aspergillus fumigatus, Aspergillus fumigatus M.7.1, Thermothelomyces thermophilus, Thermothelomyces thermophilus M.7.7
Substrates and products: birchwood xylan + H2O -> ? [Aspergillus fumigatus, Thermothelomyces thermophilus, Aspergillus fumigatus M.7.1, Thermothelomyces thermophilus M.7.7]
Function: physiological function (strain produces 1044 U/g of carboxymethylcellulase in medium composed of a sugarcane bagasse and wheat bran mixture in 192 h of fermentation) [Thermothelomyces thermophilus]; physiological function (strain produces 7238 U/g of carboxymethylcellulase in medium composed of a sugarcane bagasse and wheat bran mixture in 192 h of fermentation) [Aspergillus fumigatus]
Expression: up-regulated (production of xylanase and cellulases under solid state fermentation using a carbon source a mixture (5.0 g) (1:1 w/w) of wheat bran and sugar cane bagasse) [Aspergillus fumigatus, Thermothelomyces thermophilus]
pH optimum: 4.5-5.5 [Aspergillus fumigatus]; 5 [Thermothelomyces thermophilus]
Temperature optimum: 70 °C [Aspergillus fumigatus, Thermothelomyces thermophilus]
pH stability: 4-9 [Aspergillus fumigatus]; 4-10 [Thermothelomyces thermophilus]
Thermal stability: 65 °C (1 h, 90% residual activity) [Thermothelomyces thermophilus]; 65 °C (1 h, 50% residual activity) [Aspergillus fumigatus]

Bennett, N.A.; Ryan, J.; Biely, P.; Vrsanska, M.; Kremnicky, L.; Macris, B.J.; Kekos, D.; Christakopoulos, P.; Katapodis, P.; Claeyssens, M.; Nerinckx, W.; Ntauma, P.; Bhat, M.K. Biochemical and catalytic properties of an endoxylanase purified from the culture filtrate of Thermomyces lanuginosus ATCC 46882 (1998), Carbohydr. Res., 306, 445-455 .
Organisms: Thermomyces lanuginosus, Thermomyces lanuginosus ATCC 46882
Substrates and products: beechwood 4-O-methyl-D-glucuronoxylan + H2O -> xylose + xylobiose + ? [Thermomyces lanuginosus, Thermomyces lanuginosus ATCC 46882]; no substrates: 4-nitrophenyl beta-D--xyloside, 4-nitrophenyl beta-cellobioside [Thermomyces lanuginosus, Thermomyces lanuginosus ATCC 46882]; O-acetyl-4-O-methyl-D-glucuronoxylan + H2O -> xylose + xylobiose + ? [Thermomyces lanuginosus, Thermomyces lanuginosus ATCC 46882]; rhodymenan + H2O -> xylose + xylobiose + ? [Thermomyces lanuginosus, Thermomyces lanuginosus ATCC 46882]; xylotriose + H2O -> xylobiose + ? [Thermomyces lanuginosus, Thermomyces lanuginosus ATCC 46882]
Specific activity: 889 µmol/min/mg (pH 6.0, 50°C) [Thermomyces lanuginosus]
Localisation: extracellular [Thermomyces lanuginosus]
Source tissue: culture filtrate [Thermomyces lanuginosus]
Subunits: monomer (1 * 27500, SDS-PAGE) [Thermomyces lanuginosus]
Molecular weight: 26300 Da (PAGE) [Thermomyces lanuginosus]
pH optimum: 6-6.5 [Thermomyces lanuginosus]
pH range: 5.5-9 (more than 50% of maximum activity) [Thermomyces lanuginosus]
Temperature optimum: 75 °C [Thermomyces lanuginosus]
Temperature range: 85 °C (more than 50% of maximum activity) [Thermomyces lanuginosus]
pI: 3.7 (isoelectric focusing) [Thermomyces lanuginosus]
pH stability: 5-9 (stable) [Thermomyces lanuginosus]
Thermal stability: 55 °C (pH 10, stable for 5 h) [Thermomyces lanuginosus]; 60 °C (pH 5-9, stable for 5 h) [Thermomyces lanuginosus]

Alam, M.; Gomes, I.; Mohiuddin, G.; Hoq, M. Production and characterization of thermostable xylanases by Thermomyces lanuginosus and Thermoascus aurantiacus grown on lignocelluloses (1994), Enzyme Microb. Technol., 16, 298-302 .
Organisms: Termitomyces aurantiacus, Thermomyces lanuginosus
Substrates and products: birchwood xylan + H2O -> ? [Thermomyces lanuginosus, Termitomyces aurantiacus]; jute dust + H2O -> ? (pretreated with boiling sodium hydroxide solution for 1 h, followed by washing. Xylanase from Thermomyces lanuginosus produces a softer and mechanically stronger final product than that from Thermomyces aurantiacus when applied to low-quality jute fiber) [Thermomyces lanuginosus, Termitomyces aurantiacus]
Expression: up-regulated (xylanase production is induced by growth on wheat bran and xylan. Strain performs best at 50% initial moisture) [Termitomyces aurantiacus]; up-regulated (xylanase production is induced by growth on wheat bran and xylan. Strain performs best at 80% initial moisture) [Thermomyces lanuginosus]
pH optimum: 5 [Termitomyces aurantiacus]; 6 [Thermomyces lanuginosus]
Temperature optimum: 70 °C [Thermomyces lanuginosus, Termitomyces aurantiacus]
pH stability: 5-11 [Thermomyces lanuginosus, Termitomyces aurantiacus]
Thermal stability: 55 °C (10 days, about 90% residual activity) [Thermomyces lanuginosus, Termitomyces aurantiacus]
Storage: 4°C, 1 month, no loss of activity [Thermomyces lanuginosus, Termitomyces aurantiacus]

Yu, E.; Tan, L.; Chan, M.; Deschatelets, L.; Saddler, J. Production of thermostable xylanase by a thermophilic fungus, Thermoascus aurantiacus (1987), Enzyme Microb. Technol., 9, 16-24 .
Organisms: Thermoascus aurantiacus
Substrates and products: oat spelt xylan + H2O -> ?; steam-exploded aspenwood hemicellulose + H2O -> ?
Expression: up-regulated (maximum xylanase activity of 575.9 U/ml is detected in cultures grown in Vogel's medium containing oat-spelt xylan)
Localisation: extracellular
Source tissue: culture filtrate
pH optimum: 5
Temperature optimum: 75 °C
Thermal stability: 50 °C (12 weeks, more than 50% residual activity); 60 °C (half-life 4 days); 70 °C (hlaf-life 1.5 days)

Garcia-Huante, Y.; Cayetano-Cruz, M.; Santiago-Hernandez, A.; Cano-Ramirez, C.; Marsch-Moreno, R.; Campos, J.E.; Aguilar-Osorio, G.; Benitez-Cardoza, C.G.; Trejo-Estrada, S.; Hidalgo-Lara, M.E. The thermophilic biomass-degrading fungus Thielavia terrestris Co3Bag1 produces a hyperthermophilic and thermostable beta-1,4-xylanase with exo- and endo-activity (2017), Extremophiles, 21, 175-186 .
Organisms: Thermothielavioides terrestris, Thermothielavioides terrestris Co3Bag1
Substrates and products: beechwood xylan + H2O -> ? (2.2fold higher activity on carboxymethyl cellulose than on beechwood xylan) [Thermothielavioides terrestris, Thermothielavioides terrestris Co3Bag1]; birchwood xylan + H2O -> ? [Thermothielavioides terrestris, Thermothielavioides terrestris Co3Bag1]; carboxymethyl cellulose + H2O -> ? (2.2fold higher activity on carboxymethyl cellulose than on beechwood xylan) [Thermothielavioides terrestris, Thermothielavioides terrestris Co3Bag1]; enzyme displays both endo- and exoglucanase activities. No substrate: avicel [Thermothielavioides terrestris, Thermothielavioides terrestris Co3Bag1]; oat spelt xylan + H2O -> ? [Thermothielavioides terrestris, Thermothielavioides terrestris Co3Bag1]
Inhibitors (-): Cu2+ (5 mM, 40% residual activity) [Thermothielavioides terrestris]; EDTA (5 mM, 72% residual activity) [Thermothielavioides terrestris]; Hg2+ (5 mM, no residual activity) [Thermothielavioides terrestris]; Mg2+ (5 mM, 54% residual activity) [Thermothielavioides terrestris]; Mn2+ (5 mM, 46% residual activity) [Thermothielavioides terrestris]; Ni2+ (5 mM, 58% residual activity) [Thermothielavioides terrestris]
KM: for beechwood xylan (Km value 0.41 mg/ml, pH 5.5, 85°C) [Thermothielavioides terrestris]; for birchwood xylan (Km value 0.55 mg/ml, pH 5.5, 85°C) [Thermothielavioides terrestris]; for oat spelt xylan (Km value 0.58 mg/ml, pH 5.5, 85°C) [Thermothielavioides terrestris]; for carboxymethyl cellulose (Km value 6.6 mg/ml, pH 5.5, 85°C) [Thermothielavioides terrestris]
kcat: 263 s-1 for carboxymethyl cellulose (pH 5.5, 85°C) [Thermothielavioides terrestris]; 465 s-1 for birchwood xylan (pH 5.5, 85°C) [Thermothielavioides terrestris]; 479 s-1 for beechwood xylan (pH 5.5, 85°C) [Thermothielavioides terrestris]; 550 s-1 for oat spelt xylan (pH 5.5, 85°C) [Thermothielavioides terrestris]
kcat/KM: for beechwood xylan (kcat/Km value 1172 mg/ml/s, pH 5.5, 85°C) [Thermothielavioides terrestris]; for carboxymethyl cellulose (kcat/Km value 39.7 mg/ml/s, pH 5.5, 85°C) [Thermothielavioides terrestris]; for birchwood xylan (kcat/Km value 847 mg/ml/s, pH 5.5, 85°C) [Thermothielavioides terrestris]; for oat spelt xylan (kcat/Km value 956 mg/ml/s, pH 5.5, 85°C) [Thermothielavioides terrestris]
Specific activity: 169.6 µmol/min/mg (pH 5.5, 85°C) [Thermothielavioides terrestris]
Localisation: extracellular [Thermothielavioides terrestris]
Source tissue: culture supernatant [Thermothielavioides terrestris]
Post-translational modification: glycoprotein (carbohydrate content about 20%) [Thermothielavioides terrestris]
Subunits: x * 82000, SDS-PAGE [Thermothielavioides terrestris]
pH optimum: 5.5 [Thermothielavioides terrestris]
pH range: 4.5-10 (more than 90% of maximum activity) [Thermothielavioides terrestris]
Temperature optimum: 85 °C [Thermothielavioides terrestris]
Thermal stability: 65 °C (half-life 23 days) [Thermothielavioides terrestris]

Wood, I.; Cook, N.; Wilson, D.; Ryden, P.; Robertson, J.; Waldron, K. Ethanol from a biorefinery waste stream Saccharification of amylase, protease and xylanase treated wheat bran (2016), Food Chem., 198, 125-131 .
Organisms: Thermomyces lanuginosus
Source tissue: commercial preparation
Application: degradation (degradation of alpha-amylase-treated wheat bran by xylanase solubilises about 20% of the fibre residue, i.e. 10% of the original bran. Amylase, protease and xylanase treatments alter the composition of the original bran, removing starch (100%), a portion of the non-starch glucan (39%), xylan (57%), arabinan (61%), ash (62%) and other components including protein (52%). Pre-extraction of enzymatically-hydrolysable starch and xylan reduces the release of furfural. Steam explosion of the lignocellulosic residue followed by cellulase treatment and conversion to ethanol at a high substrate concentration (19%) gives an ethanol titre ofabout 25 g/l or a yield of 93% of the theoretical maximum)

Sikandar, S.; Ujor, V.; Ezeji, T.; Rossington, J.; Michel, F.J.; McMahan, C.; Ali, N.; Cornish, K. Thermomyces lanuginosus STm A source of thermostable hydrolytic enzymes for novel application in extraction of high-quality natural rubber from Taraxacum kok-saghyz (Rubber dandelion) (2017), Ind. Crops Prod., 103, 161-168 .
Organisms: Thermomyces lanuginosus, Thermomyces lanuginosus STm
Function: physiological function (strain produces considerable amounts of extracellular hydrolytic enzymes on lignocellulosic substrates at 55°C incubated for 8 days in 150 ml shake flask experiments. The maximum enzyme activities on wheat straw and guayule bagasse are: xylanase 130.1 U/mg, inulinase 34.1 U/mg, carboxymethylcellulase 4.8 U/mg, filter paper assay (FPase) 5.5 FPU/g and pectinase 3.2 U/mg, respectively) [Thermomyces lanuginosus]
Localisation: extracellular [Thermomyces lanuginosus]
Application: synthesis (alkali-pretreated roots of Taraxacum kok-saghyz (rubber dandelion), incubated with crude enzyme extracts from Thermomyces lanuginosus STm yield more natural rubber (90 mg/g dry root) than the protocols, Eskew process (24 mg/g) and commercial-enzyme-combination process (45 mg/g). The crude enzyme treatment at 91.6% rubber purity approaches the purity of the commercial-enzyme-combination process at 94.1% purity) [Thermomyces lanuginosus]

Maalej-Achouri, I.; Guerfali, M.; Romdhane, I.; Gargouri, A.; Belghith, H. The effect of Talaromyces thermophilus cellulase-free xylanase and commercial laccase on lignocellulosic components during the bleaching of kraft pulp (2012), Int. Biodeter. Biodegrad., 75, 43-48 .
Organisms: Thermomyces dupontii, Thermomyces dupontii Ax4
Substrates and products: birchwood xylan + H2O -> ? [Thermomyces dupontii, Thermomyces dupontii Ax4]; kraft pulp + H2O -> ? [Thermomyces dupontii, Thermomyces dupontii Ax4]; oat spelt xylan + H2O -> ? [Thermomyces dupontii, Thermomyces dupontii Ax4]
pH range: 7-8 [Thermomyces dupontii]
Temperature optimum: 75-80 °C [Thermomyces dupontii]
pH stability: 3-11 [Thermomyces dupontii]
Organic solvents: Acetone (5%, about 80% residual activity) [Thermomyces dupontii]; acetonitrile (5%, about 80% residual activity) [Thermomyces dupontii]; Ethanol (5%, 105% of initial activity) [Thermomyces dupontii]; n-Butanol (40%, about 90% residual activity) [Thermomyces dupontii]
Application: degradation (enzymatic treatment of kraft pulp with xylanase and laccase decreases the amount of chlorine needed for bleaching. Pretreatment of pulp followed by a chemical treatment with 3% NaOCl gives the same results as with chemicals at 7% NaOCl, resulting in 42% reduction in chlorine consumption) [Thermomyces dupontii]

Mallek-Fakhfakh, H.; Fakhfakh, J.; Walha, K.; Hassairi, H.; Gargouri, A.; Belghith, H. Enzymatic hydrolysis of pretreated Alfa fibers (Stipa tenacissima) using beta-D-glucosidase and xylanase of Talaromyces thermophilus from solid-state fermentation (2017), Int. J. Biol. Macromol., 103, 543-553 .
Organisms: Thermomyces dupontii, Thermomyces dupontii Ax4
Application: degradation (hydrolysis of pretreated Alfa fibers (Stipa tenacissima) by beta-D-glucosidase and xylanase, produced by a solid state fermentation process of wheat bran supplemented with lactose. The maximum saccharification yield of 83.23% is achieved under substrate concentration 3.7% (w/v), time 144 h and enzyme loading of 0.8 FPU, 15 U CMCase, 60 U beta-D-glucosidase and 125 U xylanase) [Thermomyces dupontii]

Fan, G.; Yang, S.; Yan, Q.; Guo, Y.; Li, Y.; Jiang, Z. Characterization of a highly thermostable glycoside hydrolase family 10 xylanase from Malbranchea cinnamomea (2014), Int. J. Biol. Macromol., 70, 482-489 .
Organisms: Malbranchea cinnamomea, Malbranchea cinnamomea S168
Protein: A0A088BC14 [Malbranchea cinnamomea, Malbranchea cinnamomea S168]
Substrates and products: beechwood xylan + H2O -> ? [Malbranchea cinnamomea, Malbranchea cinnamomea S168]; birchwood xylan + H2O -> ? [Malbranchea cinnamomea, Malbranchea cinnamomea S168]; enzyme exhibits strict specificity for various xylans as substrates, but displays no activity toward avicel, carboxymethyl cellulose, locust bean gum and lichenan, or 4-nitrophenyl beta-D-glucopyranoside, 4-nitrophenyl beta-D-fucopyranoside and 4-nitrophenyl beta-D-galactopyranoside [Malbranchea cinnamomea, Malbranchea cinnamomea S168]; oat spelt xylan + H2O -> ? [Malbranchea cinnamomea, Malbranchea cinnamomea S168]; xylotetraose + H2O -> 2 xylobiose [Malbranchea cinnamomea, Malbranchea cinnamomea S168]; xylotriose + H2O -> xylobiose + ? [Malbranchea cinnamomea]
KM: for oat spelt xylan (Km value 1.5 mg/ml, pH 6.5, 50°C) [Malbranchea cinnamomea]; for beechwood xylan (Km value 3.0 mg/ml, pH 6.5, 50°C) [Malbranchea cinnamomea]; for birchwood xylan (Km value 7.1 mg/ml, pH 6.5, 50°C) [Malbranchea cinnamomea]
kcat: 4.18 s-1 for beechwood xylan (pH 6.5, 50°C) [Malbranchea cinnamomea]; 4.26 s-1 for birchwood xylan (pH 6.5, 50°C) [Malbranchea cinnamomea]; 4.58 s-1 for oat spelt xylan (pH 6.5, 50°C) [Malbranchea cinnamomea]
kcat/KM: for birchwood xylan (kcat/Km value 0.6 ml/mg/s, pH 6.5, 50°C) [Malbranchea cinnamomea]; for beechwood xylan (kcat/Km value 1.39 ml/mg/s, pH 6.5, 50°C) [Malbranchea cinnamomea]; for oat spelt xylan (kcat/Km value 3.06 ml/mg/s, pH 6.5, 50°C) [Malbranchea cinnamomea]
Specific activity: 878 µmol/min/mg (substrate birchwood xylan, pH 6.5, 50°C) [Malbranchea cinnamomea]; 1028 µmol/min/mg (substrate beechwood xylan, pH 6.5, 50°C) [Malbranchea cinnamomea]; 1478 µmol/min/mg (substrate oat spelt xylan, pH 6.5, 50°C) [Malbranchea cinnamomea]
Localisation: extracellular [Malbranchea cinnamomea]
Subunits: monomer (1 * 43500, SDS-PAGE) [Malbranchea cinnamomea]
Molecular weight: 40500 Da (gel filtration) [Malbranchea cinnamomea]
pH optimum: 6.5 [Malbranchea cinnamomea]
Temperature optimum: 80 °C [Malbranchea cinnamomea]
pI: 4.4 (calculated) [Malbranchea cinnamomea]
pH stability: 4-10.5 [Malbranchea cinnamomea]
Thermal stability: 70 °C (half-life 76 min) [Malbranchea cinnamomea]
Names used: Xyn10 [Malbranchea cinnamomea]

de Cassia Pereira, J.; Paganini Marques, N.; Rodrigues, A.; Brito de Oliveira, T.; Boscolo, M.; da Silva, R.; Gomes, E.; Bocchini Martins, D.A. Thermophilic fungi as new sources for production of cellulases and xylanases with potential use in sugarcane bagasse saccharification (2015), J. Appl. Microbiol., 118, 928-939 .
Organisms: Thermothelomyces thermophilus, Thermothelomyces thermophilus JCP 1-4
Substrates and products: birchwood xylan + H2O -> ? [Thermothelomyces thermophilus, Thermothelomyces thermophilus JCP 1-4]
Function: physiological function (in solid state fermentation using lignocellulosic materials as substrates, Myceliophthora thermophila JCP 1-4 is the best producer of endoglucanase (357,51 U/g), beta-glucosidase (45.42 U/g), xylanase (93,11 U/g) and avicelase (3.58 U/g) among the strain tested) [Thermothelomyces thermophilus]
pH optimum: 6 [Thermothelomyces thermophilus]
Temperature optimum: 55 °C [Thermothelomyces thermophilus]
pH stability: 3.5-5.5 [Thermothelomyces thermophilus]
Thermal stability: 35-55 °C [Thermothelomyces thermophilus]
Application: degradation (using enzymatic extract from Myceliophthora thermophila JCP 1-4 to saccharify sugarcane bagasse pretreated with microwaves and glycerol, glucose and xylose yields obtained are 15.6% and 35.13% (2.2 g/l and 1.95 g/l), respectively) [Thermothelomyces thermophilus]